Components of the NO-cGMP signaling pathway and the drugs that were used to target them in the present experiments
Critical Time-Window for NO–cGMP-Dependent Long-Term Memory Formation after One-Trial Appetitive Conditioning. Ildikó Kemenes, et al. J Neurosci. 2002 Feb 15;22(4):1414-1425. PMC6757551, F1

Components of the NO-cGMP signaling pathway and the drugs that were used to target them in the present experiments. PTIO, a nitric oxide (NO) scavenger, was used to temporarily deplete NO from intact Lymnaea.l-NAME was used as an inhibitor of the nitric oxide synthase (NOS) enzyme, and ODQ was used as an inhibitor of the soluble guanylyl cyclase enzyme (for details, see Materials and Methods).

Text mining of the figure suggests these Homo sapiens genes: NOS3, NOS1, NOS2
